DNA repair map: G1 CC PHASE
Atlas of Cancer Signalling Network. Organism: Homo sapiens.

The G1 phase is a stage in the cell cycle when the cell increases the mass and prepares for dividing. At the boundary of no return beyond which the cell is committed to replicate DNA divide. If DNA damage occures during this stage, single strand repair is performed. Double strand repait is possible mainly by NHEJ pathway. PMID:18590585 PMID:17303408 PMID:17660363 PMID:7575488 PMID:15279786 ======== References ========

Reactions and influences:
1. G1 phase [Nucleus] => S phase [Nucleus] (several steps; inhibited by FANCD2 {phosphorylated at S222} [Nucleus], ATM {phosphorylated at S1981, phosphorylated at S367, phosphorylated at S1893, active} [Nucleus], CTBP {phosphorylated at S181, phosphorylated at T179, phosphorylated at S185}:CTIP {phosphorylated at S372, phosphorylated at T847, phosphorylated at S267}:RB1 [Nucleus], CDK4,6*/CIP/KIP*/CycD (CDK4_6:CyclinD:CIP1_KIP1) {active} [Nucleus], MRE11*/NBS*/RAD50 (MRE11 {active}:RAD50:NBS1 {phosphorylated at S343}) [Nucleus], H2AX*/PARP (H2AFX:PARP1) [Nucleus], PARP*/p53 (p53:PARP1) [Nucleus], CIP1_KIP1 [Nucleus], RB1:BRCA1 {phosphorylated at S988, phosphorylated at S1387, phosphorylated at S1423, phosphorylated at S1497, phosphorylated at S1524}:E2F1 [Nucleus]; catalysed by CDK2/CycE (CDK2 {phosphorylated at T160}:CyclinE) {active} [Nucleus]; requires Repaired_DNA gene [Nucleus]; For inhibition of S-checkpoint by ATM: Inhibition of Sphase by MRE complex: By CycE*/CDK2: G1/S transition By CycD*/CDK2/CIp/KIP: checkpoint G1/S; PMID 16581787, 15175241, 17713585)
2. CyclinE gene [Nucleus] => CyclinE mRNA [Nucleus] (transcription; catalysed by E2F1 [Nucleus])
3. CyclinE mRNA [Nucleus] => CyclinE [Nucleus] (translation)
4. CyclinE [Nucleus] + CDK2 [Nucleus] => CDK2/CycE (CDK2:CyclinE) [Nucleus] (association)
5. CIP1_KIP1 [Nucleus] + CDK2/CycE (CDK2:CyclinE) [Nucleus] => CDK2/CIP/KIP*/CycE (CyclinE:CDK2:CIP1_KIP1) [Nucleus] (association)
6. p107 [Nucleus] + CDK2/CycE (CDK2:CyclinE) [Nucleus] => CDK2/CycE*/p107 (CyclinE:p107:CDK2) [Nucleus] (association)
7. CDK2/CycE (CDK2:CyclinE) [Nucleus] => CDK2/CycE (CDK2 {phosphorylated at Y14/15}:CyclinE) [Nucleus] (catalysed by WEE1 [Nucleus])
8. CDK2/CycE (CDK2:CyclinE) [Nucleus] => CyclinE [Nucleus] + CDK2 [Nucleus] (dissociation)
9. CDK2/CIP/KIP*/CycE (CyclinE:CDK2:CIP1_KIP1) [Nucleus] => CDK2/CycE (CDK2:CyclinE) [Nucleus] + CIP1_KIP1 [Nucleus] (dissociation)
10. CDK4,6*/CycD (CDK4_6 {phosphorylated at T172}:CyclinD) {active} [Nucleus] + CIP1_KIP1 [Nucleus] => CDK4,6*/CIP/KIP*/CycD (CDK4_6:CyclinD:CIP1_KIP1) {active} [Nucleus] (association)
11. CIP1_KIP1 [Nucleus] => (degraded) (catalysed by CDK2/CycE (CDK2 {phosphorylated at T160}:CyclinE) {active} [Nucleus])
12. RB1:E2F1 [Nucleus] => RB1 {phosphorylated}:E2F1 [Nucleus] (catalysed by CDK2/CycE (CDK2 {phosphorylated at T160}:CyclinE) {active} [Nucleus], CDK4,6*/CycD (CDK4_6 {phosphorylated at T172}:CyclinD) {active} [Nucleus], CDK2/CycA (CDK2 {phosphorylated at T160}:CyclinA1) {active} [Nucleus], CDC2*/CycA (CyclinA1:CDK1 {phosphorylated at Y14/15, phosphorylated at T161}) {active} [Nucleus]; inhibited by CDK4,6*/CIP/KIP*/CycD (CDK4_6:CyclinD:CIP1_KIP1) {active} [Nucleus])
13. CDK4,6*/CIP/KIP*/CycD (CDK4_6:CyclinD:CIP1_KIP1) {active} [Nucleus] => CIP1_KIP1 [Nucleus] + CDK4,6*/CycD (CDK4_6 {phosphorylated at T172}:CyclinD) {active} [Nucleus] (dissociation)
14. E2F4,5*/p107 (p107:E2F4_5) [Nucleus] => E2F4/p107 (p107 {phosphorylated}:E2F4_5) [Nucleus] (catalysed by CDK2/CycA (CDK2 {phosphorylated at T160}:CyclinA1) {active} [Nucleus], CDK2/CycE (CDK2 {phosphorylated at T160}:CyclinE) {active} [Nucleus], CDK4,6*/CycD (CDK4_6 {phosphorylated at T172}:CyclinD) {active} [Nucleus]; inhibited by CDK4,6*/CIP/KIP*/CycD (CDK4_6:CyclinD:CIP1_KIP1) {active} [Nucleus])
15. RB1 {phosphorylated}:E2F1 [Nucleus] => RB1 {phosphorylated} [Nucleus] + E2F1 [Nucleus] (dissociation)
16. RB1 {phosphorylated}:E2F1 [Nucleus] => RB1:E2F1 [Nucleus] (catalysed by PP2A [Nucleus])
17. E2F1 [Nucleus] + RB1 [Nucleus] => RB1:E2F1 [Nucleus] (association)
18. E2F1 [Nucleus] => E2F1 {phosphorylated} [Nucleus]
19. RB1:E2F1 [Nucleus] => E2F1 [Nucleus] + RB1 [Nucleus] (dissociation)
20. E2F4/p107 (p107 {phosphorylated}:E2F4_5) [Nucleus] => p107 {phosphorylated} [Nucleus] + E2F4_5 [Nucleus] (dissociation)
21. E2F4_5 [Nucleus] + p107 [Nucleus] => E2F4,5*/p107 (p107:E2F4_5) [Nucleus] (association)
22. E2F4,5*/p107 (p107:E2F4_5) [Nucleus] => E2F4_5 [Nucleus] + p107 [Nucleus] (dissociation)
23. CDK2/CycE (CDK2 {phosphorylated at Y14/15}:CyclinE) [Nucleus] => CDK2/CycE (CDK2 {phosphorylated at T160, phosphorylated at Y14/15}:CyclinE) [Nucleus] (catalysed by CDK7/CycH*/MNAT1 (CDK7:MNAT1:CyclinH) [Nucleus])
24. CDK2/CycE (CDK2 {phosphorylated at T160, phosphorylated at Y14/15}:CyclinE) [Nucleus] => CDK2/CycE (CDK2 {phosphorylated at T160}:CyclinE) {active} [Nucleus] (catalysed by CDC25A {phosphorylated at S18, phosphorylated at S116, active} [Nucleus])
25. INK4 gene [Nucleus] => INK4 mRNA [Nucleus] (transcription; inhibited by MYC/MIZ1 (PKMYT1 {phosphorylated}:MIZ1:MYC {active}) {active} [Nucleus], BMI1 [Nucleus]; catalysed by MIZ1 {active} [Nucleus], FOXO [Nucleus]; Repression of p15INK4b expression by Myc through association with Miz-1: Repression of pINK expression by BMI1:; PMID 9308237, 11283613, 17936558)
26. INK4 mRNA [Nucleus] => INK4 [Nucleus] (translation)
27. CDK4_6 [Nucleus] + INK4 [Nucleus] => CDK4,6*/INK4 (CDK4_6:INK4) [Nucleus] (association; PMID 15095404)
28. CDK4,6*/INK4 (CDK4_6:INK4) [Nucleus] => INK4 [Nucleus] + CDK4_6 [Nucleus] (dissociation)
29. CyclinD [Nucleus] + CDK4_6 [Nucleus] => CDK4,6*/CycD (CDK4_6:CyclinD) [Nucleus] (association)
30. CDK4,6*/CycD (CDK4_6:CyclinD) [Nucleus] => CDK4,6*/CycD (CDK4_6 {phosphorylated at Y14}:CyclinD) [Nucleus] (catalysed by WEE1 [Nucleus])
31. CDK4,6*/CycD (CDK4_6:CyclinD) [Nucleus] => CDK4,6*/CycD (CyclinD {phosphorylated}:CDK4_6) [Nucleus] (catalysed by GSK3beta {active} [Nucleus])
32. CDK4,6*/CycD (CDK4_6 {phosphorylated at Y14}:CyclinD) [Nucleus] => CDK4,6*/CycD (CDK4_6 {phosphorylated at T172, phosphorylated at Y14}:CyclinD) [Nucleus] (catalysed by CDK7/CycH*/MNAT1 (CDK7:MNAT1:CyclinH) [Nucleus])
33. CDK4,6*/CycD (CDK4_6 {phosphorylated at T172, phosphorylated at Y14}:CyclinD) [Nucleus] => CDK4,6*/CycD (CDK4_6 {phosphorylated at T172}:CyclinD) {active} [Nucleus] (catalysed by CDC25A {phosphorylated at S18, phosphorylated at S116, active} [Nucleus])
34. CDK4,6*/CycD (CyclinD {phosphorylated}:CDK4_6) [Nucleus] => CyclinD {phosphorylated} [Nucleus] + CDK4_6 [Nucleus] (dissociation)
35. CyclinD {phosphorylated} [Nucleus] => CyclinD [Nucleus]
36. WEE1 [Nucleus] => WEE1 {phosphorylated} [Nucleus] (catalysed by CDC2*/CycB (CDK1:CyclinB1) [Nucleus], CDC2*/CycB (CDK1 {phosphorylated at T161}:CyclinB1) [Nucleus], PLK1 {phosphorylated, active} [Nucleus])
37. CDK7 [Nucleus] + CyclinH [Nucleus] + MNAT1 [Nucleus] => CDK7/CycH*/MNAT1 (CDK7:MNAT1:CyclinH) [Nucleus] (association)
38. CIP/KIP gene [Nucleus] => CIP/KIP mRNA [Nucleus] (transcription; catalysed by p53 {phosphorylated, acetylated, active} [Nucleus], FOXO [Nucleus], BRCA1 {phosphorylated at S988, phosphorylated at S1387, phosphorylated at S1423, phosphorylated at S1497, phosphorylated at S1524, active} [Nucleus]; CHECKPOINT is p53_dependent_G1S_checkpoint)
39. CIP/KIP mRNA [Nucleus] => CIP1_KIP1 [Nucleus] (translation; CHECKPOINT is p53_dependent_G1_S_checkpoint)
40. CyclinD gene [Nucleus] => CyclinD mRNA [Nucleus] (transcription; catalysed by MAX:MYC [Nucleus])
41. CyclinD mRNA [Nucleus] => CyclinD [Nucleus] (translation)
42. CDC25A gene [Nucleus] => CDC25A mRNA [Nucleus] (transcription; catalysed by MAX:MYC [Nucleus])
43. CDC25A mRNA [Nucleus] => CDC25A [Nucleus] (translation)
44. CDC25A [Nucleus] => CDC25A {phosphorylated at S76, phosphorylated at S178, phosphorylated at S124, phosphorylated at S279, phosphorylated at S293} [Nucleus] (catalysed by CHEK1 {phosphorylated, active} [Nucleus], CHEK2 {phosphorylated, active} [Nucleus]; Phosphorylation of CDC25A, B or C by CHEK1 and CHEK2 inactivates CDC25, prevents activating de-phosphorylation of CDKs by CDC25 A, B, C and stops cell cycle propagation kegg cell cycle; PMID 20126263, 17568790)
45. CDC25A [Nucleus] => CDC25A {phosphorylated at S18, phosphorylated at S116, active} [Nucleus] (catalysed by CDC2*/CycB (CDK1 {phosphorylated at T161}:CyclinB1) [Nucleus])
46. CDC25A {phosphorylated at S76, phosphorylated at S178, phosphorylated at S124, phosphorylated at S279, phosphorylated at S293} [Nucleus] => CDC25A [Nucleus]

Genes: PKMYT1, MRE11, RAD50, CCNE1, CCNE2, CDK2, CDK4, CDK6, CCND1, CCND2, CCND3, RB1, RBL1, CDK7, MNAT1, CCNH, E2F4, E2F5, CDKN1A, CDKN1B, CDKN1C, CDK1, CDKN2A, CDKN2B, CDKN2C, CDKN2D, MAX, ZBTB17, MYC, H2AX, TP53, BRCA1, PARP1, CTBP1, CTBP2, RBBP8, E2F1, CCNA1, CCNB1, NBN, CDC25A, FOXO1, FOXO3, FOXO4, FOXO6, BMI1, PLK1, GSK3B, WEE1, CHEK2, CHEK1, PPP2CA, PPP2CB, PTPA, PPP2R5C, PPP2R5D, PPP2R2B, PPP2R5A, PPP2R2A, PPP2R5E, PPP2R1B, PPP2R1A, PPP2R2C, PPP2R5B, PPP2R3A, PPP2R2D, PPP2R3B, FANCD2, ATM

Outcomes and processes: S phase, G1 phase